MET4 regulon
Saccharomyces cerevisiae S288c, YEASTRACT+

Systematic name: YNL103W
Product: Met4p
Targets: 2304 genes: 246 with DNA binding evidence, 2193 with expression evidence, 135 with both
Sign: positive means that the factor raises the gene's expression

EMSA (direct evidence; Rouillon 2000, PMID 10637232). Strain S288c. Genes bound (1):
MET30

ChIP (direct evidence; Kaiser 2000, PMID 10975521). Strain S288c. Genes bound (1):
MET17

Chip-on-chip (direct evidence; Lee 2002, PMID 12399584). Strain S288c. Condition: YPD medium; mid-log phase. Genes bound (27):
RAD59, USO1, YER091C-A, IES5, MET10, YFR035C, MUP1, ERG25, ADE3, MET28, YAP5, OPT1, PEX2, GSH1, LSB6, MET14, SUL2, YLR179C, SAM1, MET2, HHT2, HHF2, YNL017C, PUB1, CYS3,
IPP1, PRY3

Chip-on-chip (direct evidence; Harbison 2004, PMID 15343339). Strain S288c. Condition: SC medium; mid-log phase. Genes bound (28):
INH1, RRG1, ADK1, FRD1, IES5, MET10, STR3, MUP1, MRP13, ADE3, GND2, RIX7, IRC19, PAU17, SPO75, ORC3, SUL2, YLR179C, SAM1, HRI1, MDM30, MET2, POP1, ADE12, MSO1,
RPS19A, DFR1, CYS3

Chip-on-chip (direct evidence; Harbison 2004, PMID 15343339). Strain S288c. Condition: YPD medium; mid-log phase. Genes bound (2):
YNL017C, PUB1

ChIP (direct evidence; Barbey 2005, PMID 15660125). Strain S288c. Condition: Rich YPD Medium + 0,5mM Cadmium. Genes bound (3):
PGK1, MET14, TEF1

Chip-on-chip (direct evidence; Workman 2006, PMID 16709784). Strain S288c. Genes bound (17):
RAD59, USO1, MET32, CHL4, MET6, IES5, MET10, STR3, ADE3, SPL2, ARO9, OPT1, PEX2, SUL2, YLR179C, SAM1, CYS3

EMSA (direct evidence; Hiraishi 2008, PMID 18317767). Strain S288c. Condition: sulfur starvation. Genes bound (1):
CYS3

RT-PCR - wt vs mutant promoter sequence (direct evidence; Kato 2010, PMID 19882662). Strain S288c. Condition: SC medium; mid-log phase. Genes positively regulated (1):
MET30

ChIP (direct evidence; Cormier 2010, PMID 20392822). Strain W303. Condition: Isogenic strain expressing Myc-tagged Met4 was grown to early log phase in YPD medium and exposed to 0.5 mM Cd2+. Binding to PDC6 upstream region (from -455 to -306 relative to ATG). Genes bound (1):
PDC6

ChIP (direct evidence; Cormier 2010, PMID 20392822). Strain W303. Condition: Isogenic strain expressing Myc-tagged version of Met4 was grown to early log phase in YPD medium and exposed to 0.5mM Cd2+. Genes bound (4):
PDC6, MET17, MET2, MET16

RT-PCR - wt vs mutant promoter sequence (direct evidence; Siggers 2011, PMID 22146299). Strain S288c. Condition: low-sulfur growth conditions. Genes bound (2):
YHR112C, MET14

PBM (direct evidence; Siggers 2011, PMID 22146299). Strain S288c. Genes bound (1):
MET16

ChIP (direct evidence; Ndoja 2014, PMID 24613342). Strain S288c. Condition: 3xHA-tagged Met4 or Met4(K163R) were expressed from the GAL promoter with Myc-tagged at the endogenous CDC48 locus for 40 min and then cells were fixed for ChIP analysis. Genes bound (1):
MET17

ChIP (direct evidence; PMID 39138175). Strain BY4742. Condition: SF medium (sulfur starvation). Genes bound (5):
ATG9, ATG1, ATG41, MET16, ATG8

DNA footprinting (direct evidence; Kuras 1997, PMID 9171357). Strain S288c. Condition: in vitro. Genes bound (1):
MET16

ChIP-exo (direct evidence; Rossi 2021, PMID 33692541). Strain BY4741. Condition: YPD medium, 25.C. Genes bound (210):
TEF2, RPS6B, PSA1, GAL3, SNQ2, RPL4B, BAP3, HEM12, TPI1, RPS13, IPT1, MET32, CHL4, SWM1, GIC2, YHP1, PPN1, SAM2, API2, SNA2, RMD6, GLY1, IES6, ANP1, UTR5,
HYP2, GCN4, YEL008W, MIT1, ARB1, PHM8, ARG56, IES5, RPS8B, GAT1, MET10, QCR6, PHO4, YFR035C, CDC26, STR3, MND1, SCS3, MET13, RPL28, HSF1, PUS2, PYC1, OLE1, PMA1,
BRP1, CAX4, MUP1, ERG25, RPL11B, RPL24B, GPC1, CHO2, TDH3, YCH1, ADE3, YGR210C, ZPR1, YHL037C, MUP3, RPL8A, WSC4, SHU1, ERG11, ARO9, ENO2, SIM1, RGI2, VHR1, MET30,
YIL014C-A, MNT3, MET28, YAP5, OPT1, PEX2, RPS14B, HSP150, MRS3, NCA3, GSH1, LSB6, TDH2, EFM3, HOM6, HIR3, RPS4A, URA1, UBA1, MNN4, GPM1, YKL097C, CWP2, TEF4, FBA1,
YKR041W, UTH1, MET1, PTR2, MHT1, MMP1, TPO1, ISA1, SSA2, RPL15A, PDC1, SHM2, REX2, RPL10, GEP5, SUL2, CCW12, SLS1, RRN5, YLR156W, YLR159W, YLR161W, YLR162W, RPS31, YLR179C,
SAM1, RPS28B, RSO55, ECM38, EXG1, TAL1, ILV5, DIF1, CAR2, PHO84, YML018C, PSP2, BUD22, SOK2, AAC1, NAT4, MOT3, GID8, CLN1, RPS19B, RPL18B, PCL1, MET2, ZWF1, NAR1,
POP1, RPS3, RPL9B, TRM13, SHR5, ZEO1, ADH1, MAM3, RPL3, RGS2, ATG40, PDR5, FYV12, SER1, DFR1, ENV9, SRL1, YOR342C, TYE7, RPS12, SAM3, DIP5, ATG41, RPL36B, GUP2,
RPS6A, LCL1, LGE1, LEE1, GLN1, TEF1, CLB2, ASN1, CYC3, CDC19, DEP1, CYS3, SSA1, EFB1, RPS8A, PRE7, BAP2, TAT1, SLM4, ECM33, NUP82, BNA3, LYS20, YDR524C-B, YGR035W-A,
YIL046W-A, YIR018C-A, DPI8, YKL068W-A, YLR156C-A, YLR264C-A, YLR406C-A, YNL277W-A, COA2, YLR159C-A

lacZ - wt vs TF mutant (indirect evidence; Dormer 2000, PMID 10921921). Strain S288c. Condition: 0,1mM Cadmium 2h. Genes positively regulated (1):
GSH1

lacZ - wt vs TF mutant (indirect evidence; Westwater 2002, PMID 11816031). Strain S288c. Condition: were grown in SD medium with appropriate supplements, including methionine, to early exponential phase OD600 = 0.15 and exposed to CdCl2 (0.3 mM) for 1 h. Genes positively regulated (1):
GSH1

 (Wheeler 2002, PMID 12406228). Strain S288c. Genes regulated, sign not stated (1):
GSH1

lacZ - wt vs TF mutant (indirect evidence; Wheeler 2003, PMID 14514673). Strain S288c. Condition: exposure to 1-chloro-2,4-dintrobenzene (CDNB). Genes positively regulated (1):
GSH1

Western blot - wt vs TF mutant (indirect evidence; Aranda 2004, PMID 15066780). Strain S288c. Condition: 1 g/L acetaldehyde (1H). Genes positively regulated (5):
STR3, MUP3, MET3, MET17, MET16

Western blot - wt vs TF mutant (indirect evidence; Aranda 2004, PMID 15066780). Strain S288c. Condition: log-phase growth; 2 % glucose YPD. Genes positively regulated (1):
MET17

Northern blot - wt vs TF mutant (indirect evidence; Barbey 2005, PMID 15660125). Strain S288c. Condition: Rich YPD Medium + 0,5mM Cadmium. Genes positively regulated (4):
GSH1, MET3, MET17, MET16

 (Srikanth 2005, PMID 15821937). Strain S288c. Genes regulated, sign not stated (1):
OPT1

Northern blot - wt vs TF mutant (indirect evidence; Thorsen 2007, PMID 17327492). Strain W303-1A. Condition: 0.2 mM As(III), 1 h. Genes positively regulated (3):
MET3, MET14, MET17

lacZ - wt vs TF mutant (indirect evidence; Kaur 2007, PMID 17435223). Strain S288c. Condition: minimal ammonium medium lacking methionine (sulphur limitation, derepressing conditions). Genes positively regulated (1):
YCT1

Microarray analysis - wt vs TF mutant (indirect evidence; Lee 2010, PMID 19940020). Strain W303. Condition: B-media lacking any source of sulfur. Genes positively regulated (2):
MET6, MET16

Microarray analysis - wt vs TF mutant (indirect evidence; Lee 2010, PMID 19940020). Strain W303. Condition: B-media lacking any source of sulfur. Genes negatively regulated (2):
NIT1, MET14

RT-PCR - wt vs TF mutant (indirect evidence; Cormier 2010, PMID 20392822). Strain W303. Condition: Met4 hyperactivation: met4::GAL1-MET4 DELTAmet30 cells were grown in YP-raffinose medium to early logphase and supplemented or not with galactose. Genes positively regulated (1):
PDC6

RT-PCR - wt vs TF mutant (indirect evidence; Cormier 2010, PMID 20392822). Strain W303. Condition: wt vs DELTAmet4: cells were grown to early log phase in YPD medium and exposed to 0.5 mM Cd2+. Genes positively regulated (1):
PDC6

RT-PCR - wt vs TF mutant (indirect evidence; Tyrrell 2010, PMID 21041680). Strain S288c. Condition: methionine depletion. Genes positively regulated (1):
MET17

Microarray analysis - wt vs TF mutant (indirect evidence; McIsaac 2011, PMID 21965290). Strain S288c. Condition: pulse of beta-estradiol. Genes positively regulated (21):
MET8, MET32, SAM2, MET10, STR3, MUP1, CYS4, MUP3, MET28, MET3, MET5, MET14, MHT1, MMP1, SUL2, SAM1, MET17, MET2, SAM3, MET16, CYS3

Northern blot - wt vs TF mutant (indirect evidence; Thomas 1990, PMID 2203779). Strain CC362-2A. Condition: Minimal medium. Genes positively regulated (1):
MET16

RT-PCR - wt vs TF mutant (indirect evidence; Baudouin-Cornu 2012, PMID 22170048). Strain S288c. Condition: sulfur starvation. Genes positively regulated (2):
DUG2, DUG3

RT-PCR - wt vs. TF mutant (indirect evidence; Rajakumar 2020, PMID 32648914). Strain W303. Condition: SD medium (0.13mM Met), 30.C, 180 r.p.m, 24h. Genes positively regulated (3):
CHO2, OPI3, DGA1

RT-PCR - wt vs. TF mutant (indirect evidence; Rajakumar 2020, PMID 32648914). Strain W303. Condition: SD medium (1.0 mM Met), 30.C, 180 r.p.m, 24h. Genes positively regulated (1):
DGA1

RT-PCR - wt vs TF mutant (indirect evidence; PMID 39138175). Strain BY4742. Condition: SF medium (sulfur starvation). Genes positively regulated (6):
ATG9, ATG1, MET3, CCW12, ATG41, ATG8

GFP - wt vs TF mutant (indirect evidence; PMID 39138175). Strain BY4742. Condition: SF medium (sulfur starvation). Genes positively regulated (1):
ATG8

Northern blot - wt vs TF mutant (indirect evidence; O'Connell 1995, PMID 7891681). Strain S288c. Condition: Yeast cells were pregrown in 1.0 mM methionine-containing medium before being shifted into medium lacking methionine or, as the control, back into fresh methionine-containing medium. Genes positively regulated (1):
MET17

lacZ - wt vs TF mutant (indirect evidence; Kuras 1997, PMID 9171357). Strain S288c. Condition: B medium 0,05mM methionine. Genes positively regulated (2):
MET28, MET17

Microarray analysis - wt vs TF overexpression (indirect evidence; Chua 2006, PMID 16880382). Condition: Cells grown in selective medium supplemented with 2% raffinose before induction with 2% galactose for 3 h. Genes negatively regulated (279):
YBR090C, PHO5, AMN1, TOS1, YSY6, HMLALPHA2, MRC1, PGK1, PMP1, MATALPHA2, IMG2, HMRA2, HMRA1, HXT15, HO, NRP1, KNH1, STP4, MRP10, MCD1, GAL3, DAD1, MRH1, TPI1, PST1,
IPT1, CCW22, SWI5, HTB1, MTH1, GIC2, HXT7, ESF1, NCB2, HPT1, YHP1, ITR1, GIN4, KRE28, STL1, YEL073C, HXT13, CIN8, GLY1, UTR2, RIP1, PMP2, MEI4, RSM18, PET117,
GPP2, VHR2, RNR1, ALD5, MET6, RAD51, FTR1, ADK2, SMX2, MDJ1, LOC1, RPL29, CGR1, SCW11, ALK1, PMA1, MSB2, DPC29, YGR035C, YGR045C, PIL1, CLB6, RSR1, TDH3, SMI1,
YHB1, ENO1, GND2, PXR1, TIM10, SPO13, YHR022C, YHR033W, LRP1, STE12, MSR1, HXT1, COX23, SPL2, SPO12, SPO16, RTT107, ENO2, SOA1, AIM20, SIM1, RPI1, FMC1, MAM33, RGI2,
GPP1, BAR1, YIR044C, SWE1, INO1, ASF1, MEF2, MPS3, TDH2, PET191, BUD4, ATP2, BAT2, JEN1, MIA40, ASH1, PIR1, NNR2, SRP21, RAD27, HAP4, HSL1, UTP11, CWP2, CWP1,
RRP14, YKL063C, FBA1, SPC42, ECM9, DBP7, MSA2, DAD2, PXL1, SRP40, SDH2, COX17, MMM1, IZH3, NFG1, STU2, MLO50, PET309, FYV7, GAL2, RAX2, CCW12, YPS3, YLR125W, ACE2,
QRI5, COA4, YEF3, GSY2, RPS30A, EXG1, YLR326W, TMA10, FKS1, BDF1, LSM3, PHO84, NDI1, AIM33, HUG1, SUR7, LFT1, PSP2, MRPL39, AIM34, PLB2, HXT2, BUD22, ERG5, SOK2,
HOF1, FET3, KAR5, PDS5, CTF18, ISF1, GAT2, MMT1, RGM1, MRPS17, GCV2, MRPL24, CLN1, RPS10B, CUS1, HOR7, MRPL33, SNO2, TOS6, PCL1, WSC2, PDR16, PPN2, KAR1, IPI3,
MDG1, YGP1, CUZ1, MFA2, AAH1, EAF7, FYV6, NIS1, RNH201, SUN4, IDH1, HHF2, PBI2, NRM1, MPP6, RSM19, BRE5, DSE4, MAN2, HXT11, PFK27, ZEO1, NDJ1, MSH2, ADH1,
ATP19, ARG1, DDR2, TOS7, PLB3, CSI2, TIR2, YOR012W, HMS1, CYT1, RTS2, BUD21, RKI1, LEU9, RIO1, LEO1, GAC1, RPS30B, IES4, ABP140, SRL1, YOR268C, HUA2, RRP36, CPA1,
SPS4, SFG1, TYE7, DIP5, CLN2, VIK1, PRM4, HHO1, SUR1, PMA2, MRPS16, HAL1, ATP20, YME1, ROX1, TOM5, NCE102, IMD1, ACH1, HTA2, HHF1, HHT1, CDS1, RPS11B, YBR071W,
ECM33, SRS2, TDH1, IRC8

Microarray analysis - wt vs TF overexpression (indirect evidence; Chua 2006, PMID 16880382). Condition: Cells grown in selective medium supplemented with 2% raffinose before induction with 2% galactose for 3 h. Genes positively regulated (65):
PDB1, VVS1, MTC4, APE3, MGR1, SSK22, YDL218W, GLE1, PPH21, YDL057W, MCH1, SPO71, ARP10, COQ4, ARO10, EUG1, YAT2, VEL1, BGL2, SBP1, CPR2, MED6, ARO9, SVP26, PRM5,
OPT1, CDC11, YJR096W, HOM6, MCH2, RCI50, SIR1, FLO10, AYT1, MHT1, MMP1, COF1, EMP46, ECM22, STE11, RCH1, STB2, SCJ1, YMR262W, MET2, YNL108C, BIO4, YNR064C, ZPS1, SPO21,
IRC23, RCN2, NUD1, FMP40, RPL7B, RNY1, GDE1, PNG1, MRX11, SMA1, TIF5, CYS3, SSA3, MOH1, BNA3

Microarray analysis - WT vs TF Deletion (indirect evidence; Thorsen 2007, PMID 17327492). Strain W303-1A. Condition: Grown in minimal YNB medium (0.67% yeast nitrogen base) supplemented with auxotrophic requirements and 2% glucose at 30°C. Exponentially growing cells exposed to 0.2 mM sodium arsenite. Transcription factor gene deletion. Genes negatively regulated (1022):
PAU8, FLO9, YBR090C, PBY1, RXT2, VPS15, MMS4, FES1, VID24, IML3, AIM3, CMD1, YSA1, CYC8, LYS2, TKL2, MUD1, PTC4, CKS1, ATG42, SUP45, RTC2, YSW1, ARA1, APD1,
ICS2, CDC28, PGI1, DER1, SDS24, PYC2, ROT2, OM14, RIB5, SDH8, SNF5, BSD2, CTP1, VBA2, PCA1, MAL33, PAU24, HMLALPHA2, PRD1, KTA1, PDI1, YCL041C, YCL042W, GLK1, GID7,
ATG22, GRX1, HIS4, YCP4, RVS161, ADP1, PET18, HSP30, NPP1, SNT1, RRP43, RBK1, MATALPHA2, YCR041W, RRT12, YCR049C, YIH1, TVS1, BUD31, SED4, SSK22, SOL2, MSH3, CDC39, OCA4,
HMRA2, HMRA1, GIT1, YCR099C, EMA35, YCR101C, RDS1, AAD3, COS7, THI13, AAD4, YDL242W, HBT1, FMP45, GDH2, GLE1, YCX1, RTN2, ACK1, GLT1, RPN5, CDC53, CDC48, SNA4, IWR1,
ATG20, TMA17, RPN6, YET3, BDF2, YDL068W, COX9, YDL057W, PBP4, STP4, MRX9, YDL026W, RTK1, DIA3, YDL023C, GPD1, GPM2, RPN4, OSH2, YDL016C, YDL011C, RPT2, NTH1, RCR2, SOK1,
TRP1, YDR008C, GAL3, YDR010C, SNQ2, MLG1, GCV1, RAD28, MRH1, LYS14, NRG1, YDR048C, DBF4, CDC34, PST1, EMC10, TGL2, UBC5, FMP16, TPS2, SED1, VPS41, AFR1, SLU7, UBC13,
GIS1, BMH2, TVP15, STE5, SPO71, TMS1, KIN1, YDR124W, SWF1, ARO1, YCF1, NUM1, CTH1, ENT5, YDR154C, SSY1, CWC15, TRM82, SCC2, SAS4, RAV2, YDR239C, YDR248C, YDR249C, YDR250C,
HEL2, SRP101, MHR1, ATP5, SUM1, RAD34, YDR327W, YDR338C, HXT7, HXT6, SBE2, CNL1, EAF1, XRS2, ATP17, CIN10, RVS167, SAC7, IAT4, RPT3, TRS120, YDR415C, ARO80, CAD1, YDR433W,
PPZ2, GPI19, THI74, LRS4, APT2, JIP4, YDR476C, PEX29, VPS72, VPS60, RIB3, PKH1, ITR1, GRX2, SLF1, QCR7, APA2, CAB1, HSP31, STL1, PAU10, YEL077C, YEL074W, YEL073C, PRB1,
GLY1, IES6, CYC7, UTR4, RAD23, RIP1, FMP52, CHO1, EDC2, PHM8, ACA1, CAJ1, HOM3, PIC2, CEM1, PTC2, TRP2, IES5, TSC11, PUP3, GDI1, MAG1, DDI1, UBP5, SPI1,
TMT1, TOG1, YFL068W, YFL067W, YFL066C, COS4, SNZ3, AAD16, AAD6, SWP82, LAM5, FET5, YFL032W, HAC1, AGX1, CAK1, GAT1, HSP12, BLM10, YFL006W, YPI1, IOC3, AIP5, IGD1, YFR018C,
FAB1, CSS2, ROG3, LSB3, HIS2, PRE4, VEL1, ADH4, ZRT1, FZF1, RMR1, PDE1, BRR6, TAD1, DOC1, ADE57, EDC1, YPT32, MIG2, SIP2, ARO8, MDS3, DSD1, HOS2, TPN1,
ATG1, MPT5, CUP2, RAD54, SUT1, AIM14, AMS1, LYS5, PEX14, SCS3, GPG1, ARO5, TOS8, PKP2, GEP7, PRM8, RPT6, PNC1, PDR1, SCL1, YGR011W, DPC29, ERV1, GSC2, TIM21,
ACB1, KSS1, NQM1, SCM4, YGR051C, LST7, VHT1, TWF1, PIL1, CTT1, YGR127W, SYF2, YGR130C, PRE9, LSB1, YGR137W, TPO2, BTN2, RTS3, PSD2, YGR182C, CIR1, PET54, HSV2, SOL4,
FOL2, HUA1, YTA7, TAF1, YOR1, BGL2, COS6, YHL050C, COS8, VMR1, ECM29, RIM101, SNF6, RIM4, OPI1, APM2, YAP3, OSH7, STP2, SOD2, YSC84, ARG4, YHR022C, DAP2, SLT2,
YHR033W, PIH1, FSH1, HTD2, RTC3, PAL2, SBE22, GRE3, YPT35, UBA4, DMA1, COX23, ANS1, YHR138C, SPS100, CHS7, DNA2, CRG1, PAU14, CSS1, YIL168W, SDL1, YIL165C, BNR1, GUT2,
ESL1, MLP2, OM45, VHS2, ASG1, KGD1, RPI1, PRM5, NUP159, YIL108W, PFK26, XBP1, SGA1, AIM19, RPN2, MMF1, PKP1, CST6, BCY1, SSM4, YKE4, MPH1, AIM21, PAN1, YIR016W,
LYS1, IRC24, GTT1, YPS6, YIR043C, YIR044C, ACO2, MBB1, QCR8, PIR5, HSP150, FBP26, INO1, YJL152W, SNA3, YJL150W, DAS1, IDS2, ROQ1, YJL132W, PRM10, YJL107C, GSM1, MEF2, LSB6,
CHS6, TPH3, CCT8, SYS1, PRE3, MHO1, CAL4, ESS1, YJR018W, TES1, REC107, BNA1, VPS55, CYC1, RAD7, PTK2, TOR1, NPA3, OPI3, MOG1, TMH11, SOD1, DMO1, VPS70, STR2,
PGU1, YJR154W, AAD10, THI11, HXT16, MPH3, COS5, YJR162C, UBA1, MIA40, SDS22, PIR1, PIR3, NNR2, MCR1, SDH1, AVT3, RPT1, RPC25, MRP8, SDH3, YKL107W, SEG2, GFA1, APE1,
YPF1, MTC2, YKL097C, CWP2, YJU2, YJU3, YET1, TOA2, YKL053W, ASK1, SFK1, LPX2, ANR2, PTM1, UGP1, TUL1, TCD2, PUT3, ARC19, BYE1, DID4, YKR018C, IRS4, ALY1, PLN1,
FMP46, GLG1, KTR2, LAS1, CCP1, GPT2, DRE2, ECM4, DAD2, TGL4, SRL3, GTT2, FRE6, LDB18, SDH2, UBI4, FRA1, ISA1, HSP104, PAU17, POM33, KNS1, SPO75, DNM1, SSK1,
PSR2, IZH3, ADE16, YLR030W, YLR036C, TRX1, SHM2, PER33, EMP46, SRL2, RAX2, SMC4, NYV1, ICT1, YLR108C, AHP1, CCW12, YPS3, DCN1, ZRT2, ACE2, USB1, CKI1, RKM5, ASP3-3,
UPS2, TAG1, YLR177W, TFS1, NCW2, PBA1, HMX1, ENT2, UCC1, YLR225C, BUR2, ADY4, YLR236C, CSC1, ARV1, IRC20, SSP120, SYM1, YLR252W, NDL1, GSY2, DCS1, YLR278C, YLR297W, ECM38,
UBC12, YLR317W, MMS22, CWC24, PEX30, TMA10, VRP1, YLR345W, ILV5, ATG33, NMD4, SSQ1, ROM2, STP3, REH1, CCW14, COX8, BDF1, SFP1, PUN1, YLR415C, VPS36, CDC73, RPN13, TDA5,
MAG2, YLR462W, YLR463C, YLR465C, YML133C, COS3, YML131W, ERO1, MSC1, RSC9, NDI1, NAB6, ATR1, TSL1, PRE8, UFO1, ALO1, WAR1, GSF2, VPS71, RAD52, YAP1, TRM12, GLO1, VRL1,
MIX17, MVP1, ERG5, FAR8, EIS1, CCS1, IOC4, NUP116, STB2, BUB2, UBX4, TVP18, YMR084W, YMR085W, PDL32, YTA12, YMR090W, SNO1, SNZ1, MTG1, YPK2, PGM2, SPG4, HFD1, MGR3,
SHH3, ASI1, ADE17, EPO1, DLT1, GID8, PSO2, CIN4, RIM11, SIP5, NDE1, PAH1, ALD3, YMR173W-A, SIP18, CTL1, YMR181C, SSO2, ADD37, RTP1, HSC82, GCV2, SGS1, SPG5, GYL1,
ORA1, DFG5, GAD1, HOR7, TPS3, URA10, RCE1, BUL1, DSK2, PRM15, YME2, GLC8, PRE5, FET4, SNO4, YRF1-6, COS1, SNO2, SNZ2, AAD14, BXI1, MSB3, PCL1, YNL285W, MRPL10,
SLA2, ZWF1, LAP3, YTP1, SIN4, PDR16, ELA1, ADE12, YNL208W, NNR1, YNL194C, CHS1, YNL190W, SWT21, UBP10, NPR1, RHO5, PSD1, YGP1, PGA1, NSG2, CUZ1, ALF1, YNL143C, YNL134C,
CPT1, APP1, YNL092W, RHO2, SNN1, MSG5, COX5A, LAP2, YIP3, YNL043C, BOP3, COG6, PBI2, SIS1, ARE2, SOL1, ZRG17, COQ2, MVD1, LYS9, YNR065C, YNR066C, YNR068C, BSC5, PAU6,
AAD15, IMA2, HXT11, HPF1, ZPS1, YOL153C, FRE7, GRE2, YOL150C, ARG8, SMF1, MCH4, MSN1, SHR5, INO4, YOL107W, YOL106W, ITR2, PKH2, SDD3, PHM7, ATG19, DSC2, RTG1, PRS5,
MAM3, ARG1, YOL057W, THI20, DDR2, RRT8, PRE6, GAS5, YAP7, HRD1, PLB3, SGT2, SLG1, ERP4, DDL1, STI1, CIN5, DFG16, EXO1, AKR2, SHE4, PEP12, GLO4, YOR041C, CUE5,
WHI2, TMC1, YVC1, KTR1, LEU9, GCY1, ADE2, BAG7, SIA1, PDR5, PNS1, YRR1, DCS2, GAC1, SYC1, GSP2, PTP2, RCN2, ISU2, HER1, MCP1, WTM1, MKK1, RPT4, RPN8,
VPH1, TPO4, RIM20, HUA2, SNF2, YOR292C, CPA1, DGK1, FAA1, HSH49, CIN1, PRE10, PIP2, SCP1, RAD17, GPB1, NUD1, ALD4, YOR387C, YOR389W, HSP33, YPL277C, KAR9, APM1, ATG41,
YPL247C, SRP68, HSP82, SSO1, YPL229W, FLC1, PCL8, TRE1, OYE3, MRX4, ATG29, MLH3, BEM4, KAP120, RNY1, DBP1, GLR1, MOT1, ATP4, YPL077C, MUK1, KTR6, SSN3, PMA2, YFS1,
PHO85, AEP3, LSP1, ULA1, EAF3, YME1, YOP1, CSR2, ARP7, TIP41, YPR064W, OPY2, MRL1, GRS2, PRE2, ISR1, RPN7, RGC1, RRG8, THI22, AXL1, CTR1, YPR127W, NCE102, SUE1,
CUR1, GPH1, YPR172W, HPA2, ARR2, ARR3, YPR202W, GPB2, PEX22, FLC2, OAF1, AIM2, GCV3, PTA1, CDC24, CYC3, MYO4, PSK1, SYN8, SPO7, FUN14, VPS8, TFC3, SWD1, BUD14,
PAU7, DFP1, UIP3, MST28, YAT1, SWH1, OSH1, YAR047C, YBL112C, MIX23, SRO77, ECM21, ATP1, MRX3, PET112, ATG8, ILS1, SSA3, AST1, PRS4, PRX1, COR1, ECM13, RIB1, PET9,
YBL029W, PIM1, NTH2, RCR1, CPP1, CHS3, CDS1, RKM3, PDX3, SCO1, QDR3, REB1, YBR053C, YRO2, PRP6, MRX18, AKL1, YBR062C, CNM1, ECM2, TIP1, YBR071W, HSP26, RDH54, SLM4,
SEC18, SPT7, ARG3, IML2, PRY1, DLS1, IKS1, ZAP1, LOG1, CHM7, UBX6, RTT101, SDH9, GYP6, NSP1, LOH1, SNX4, YPR204W, YEL076C, YIL080W, YJL114W, YFL013W-A

Microarray analysis - WT vs TF Deletion (indirect evidence; Thorsen 2007, PMID 17327492). Strain W303-1A. Condition: Grown in minimal YNB medium (0.67% yeast nitrogen base) supplemented with auxotrophic requirements and 2% glucose at 30°C. Exponentially growing cells exposed to 0.2 mM sodium arsenite. Transcription factor gene deletion. Genes positively regulated (886):
SEO1, YAL064W, YBR089W, PHO3, YBR138C, YBR144C, ADH5, CNS1, AMN1, YSY6, SWD3, FZO1, DTR1, RPS6B, RPS9B, YBR190W, RPL21A, PDB1, VHC1, RRT2, DUT1, SHM1, TSC10, CHK1, PAF1,
MAL31, COS2, YCL068C, KRR1, SPB1, APA1, AGP1, RBP95, SLM5, YCR050C, RSC6, ATG15, YDL241W, HO, GCS1, SHS1, DTD1, TRM8, NUS1, ARF1, RPL35A, UFD2, RBS1, RPL41A, YDL177C,
GID12, PAR32, FAP7, CDC36, CDC9, CMR1, MSH5, SAS10, RPC53, CCT4, BPL1, ARF2, RPL35B, RDI1, RPP1B, EXP1, HEM25, POL3, GET3, BUG1, PMT1, PMT5, SUB2, RPS16B, RPL13A,
RPP1A, RPL31A, RPS29B, TSR1, PSA1, LHP1, PRM7, BSC1, MCD1, RPL4B, PSF1, FAL1, SES1, FYV1, RPS11A, HEM13, BAP3, LCB2, RPS13, PAA1, RRP8, RRP1, RLI1, GRX3, ALT2,
PDS1, TRM1, MKC7, TAF10, HSP42, UPS3, SND1, UPC2, YDR215C, ADR1, YDR222W, PCF11, SNU56, CTA1, SWM1, CIA1, CCC2, YDR271C, RRP45, MCM21, YFT2, SVF1, TRP4, BCP1, ESF1,
MOR1, ARO10, RPP2B, EFT2, UTP5, URH1, DIT2, DIT1, SYF1, YDR417C, RPL12B, TIF35, NPL3, DOT1, RPS17B, UTP6, RPS18A, GUK1, RMT2, RPL27B, IZH1, SEC20, RPL37B, YDR514C, EMI2,
RMD6, DLD3, SIT1, CIN8, HAT2, POL5, RPL12A, MAK10, VMA8, GDA1, ECM10, SNU13, PXP1, EAF5, GTT3, EDC3, VAC8, GLC3, WBP1, NUG1, HEM14, ISC1, YAT2, GCD11, CHZ1,
YPT31, ARB1, MXR1, RPL34A, PCL6, GPP2, ICL1, MOT2, RNR1, TDA2, VTC1, RPS24A, YER076C, AIM9, SER3, UTP7, ILV1, AST2, RPS8B, RTT105, LSM4, RPL23B, YER119C-A, YER121W, LCP5,
RPS26B, PEA2, YER158C, PAB1, PDA1, FAU1, SEC53, MIL1, YFL015C, HXT10, CDC4, VTC2, MSH4, SPB4, DEG1, RPL2A, RET2, YFR054C, YFR056C, HXK2, MTO1, TAN1, VRG4, RPS26A, ROK1,
SUA5, NUT1, INO80, ARO2, RPL9A, FLC3, RPL1B, RSM23, CWC23, RPS2, PRP43, CUE3, RPL28, YGL102C, SRM1, VPS45, LCL3, GUP1, DBP3, RPL7A, MPS2, AFT1, MRH4, DUO1, YBP2,
YGL052W, DST1, MIG1, RPL24A, RPL30, CGR1, SCW11, RPS25A, YGR054W, MUP1, RPL11B, PDC6, VAS1, RRP46, NOP7, SRB5, VOA1, CLB1, YGR117C, RPS23A, UTP8, THI4, ENP2, RPL24B, RSR1,
GTO1, CYS4, TIF4631, TYS1, HGH1, HIP1, TDH3, SKI6, SNG1, ELP2, ADE3, SER2, ZPR1, RPS0A, SMI1, PHO81, PFK1, LSC2, SDA1, BRF1, MGA1, ENO1, COQ6, GND2, TNA1,
MES1, YGR272C, UPA1, ZUO1, BIO2, MAL12, RPL8A, RPS20, OTU2, MRP4, RPL14B, RPL27A, RPS27B, PUT2, VMA10, BCD1, CIC1, LRP1, IPI1, RPF1, GAR1, MSH1, LSM12, NDT80, YHR125W,
YHS7, FUR1, NSG1, WSS1, YCK1, SPL2, YHR139C-A, RPL42B, DSE2, DCD1, CRP1, IMP3, SKG6, MTC6, THP2, DBP8, NMD3, YHR173C, ENO2, FMO1, ROF1, SVP26, GND1, SSP1, GPI16,
LNP1, EGD2, UTP9, RIX1, SMN1, RPS4B, PHO12, IMD2, IMA3, SOA1, SUC2, AIM20, UBP7, RPL40A, PAN6, CCT2, AXL2, TPM2, RPL16A, QDR2, RHO3, POR2, SDP1, HPM1, SHQ1,
YIL102C, BMT5, UTP25, AVT7, SER33, MAM33, RPS24B, EFM4, YIL060W, GPP1, RPL34B, MET30, FAF1, RPL2B, CFD1, YIL001W, MET28, YVH1, DAL1, DAL2, DAL7, YJL225C, IMA4, YJL220W, YJL218W,
REE1, IMA5, HXT8, YJL213W, OPT1, PEX2, YJL202C, YJL193W, RPS14B, RPS22A, RPL39, YJL182C, ATP12, RPL17B, SWI3, RFA3, CPS1, JJJ2, RPA34, YUR1, TIF2, RPS21B, MRS3, GCD14, ALB1,
RPE1, PHO86, NCA3, ASF1, MRPL49, RNR2, RRN7, YJL015C, VTC4, RPC17, NOP9, AVT1, MPP10, APL1, MET3, ILV3, RBH2, CPR7, RAV1, URB2, POL32, SSC1, ANB1, LIA1, YJR071W,
CDC11, BUD4, SFC1, RPS5, EFM3, MET5, HOM6, MGM101, RPS4A, YJR146W, HMS2, BAT2, MCH2, URA1, EAP1, YKL202W, LOT5, PRS1, RPL17A, TPO5, EBP2, YKL169C, MCD4, ELF1, RPS27A,
SRP102, YKL153W, GPM1, LTV1, PGM1, RRN3, SRP21, PRR1, HOT13, RRP14, TEF4, DHR2, YKL070W, YKL069W, NUP100, YKL030W, MAE1, URA6, MRT4, LAC1, SFT1, RPL14A, MET14, DBP7, DAL80,
YKR041W, UIP5, RPS21A, TIF1, TRZ1, RPF2, SRP40, RPL40B, ESL2, GEX2, PAU18, MHT1, AQY2, YBT1, RPL8B, ATG10, RIX7, YLL020C, DPS1, SOF1, DRS1, ORC3, CMS1, PAM18, RLP24,
GAT3, RPL15A, RPS0B, FCF2, IES3, REX2, FRS1, RPL22A, BUD28, RFU1, BUD20, BOS1, SUL2, ERG27, CDC45, YLR111W, YLR112W, DIP2, PUT1, GID11, STM1, YLR169W, CBF5, YLR179C, EMG1,
HCR1, PWP1, NOP56, YLR198C, TUB4, FRE1, THI7, FAR10, RED1, RPS28B, BOP2, YLR302C, MET17, YLR311C, CDC3, RPS25B, YLR339C, RPP0, RPL26A, NIT3, RPS22B, VAC14, RPS29A, RPL31B, TSR2,
RPS1A, RPL6B, HMG2, SST2, FMP27, YLR456W, YLR458W, GAB1, PHO84, YML119W, TAF8, ZDS2, YML108W, URA5, MDM1, NUP188, CAC2, BET5, RPL6A, COG8, SMA2, ORC1, RPS1B, OGG1, NTE1,
IMD4, SPC2, YML053C, LFT1, CGI121, RPS18B, RPS17A, APT1, UNG1, TAF11, ERG6, PLB1, HXT2, FMS1, TAP42, ARP9, ERB1, SDD2, VPS20, SEC14, ADH3, ASC1, RPL15B, RRB1, RPL13B,
RPS16A, RPL36A, YMR196W, ERG2, TOM40, PFK2, ERG12, GAS3, GUA1, ESC1, TAF7, RNT1, RPL20A, ADG3, TMA23, HSH155, HAS1, JNM1, DYN3, ADH2, NIP1, UPA2, ELP6, YNL324W, LEM3,
ATP11, EMW1, STB1, KRI1, YNL303W, RPS19B, RPL18B, TOS6, MON2, PUS4, MET2, YNL276C, TOF1, BSC4, PDR17, DSL1, SIP3, GIS2, MRPL17, RPA49, CRS1, SUI1, JJJ1, SSB2, GCR2,
WHI3, RPS3, NOP13, FMP41, RPL42A, RPC31, MEP2, FPR1, NCS2, NOP15, MET4, RPS7B, TCB2, TPM1, NIS1, LAT1, RPL16B, RPL9B, GCD10, NOP2, YNL028W, RCM1, SPO1, PYP1, RPC34,
LRO1, SMM1, ACC1, ATP23, MRPL50, CPR8, NOG2, ESF2, BIO3, YNR064C, AIF1, CDC33, RPL25, TRM11, RPL18A, PAP2, WRS1, TRM10, ADH1, IRA2, REX4, BRX1, NOP12, RPS15, RPP2A,
MSE1, SIL1, TOS7, RRP6, DBP5, NOB1, CKA2, RPL3, SGO1, DIA2, ARF3, RKI1, RPS7A, YOR111W, EFT1, ELG1, PNO1, YOR146W, SMP3, SME1, RPS28A, YOR169C, RPS30B, SLK19, MCA1,
BFR1, GEP3, RFC1, KIN4, RPL33B, IRC13, DFR1, HES1, MET7, PUS7, SRL1, APC5, CLP1, RRP36, RPS10A, RRS1, NOP58, RPL20B, YOR314W, YOR318C, RPA43, YOR342C, RPS12, FIT2, ERR1,
YPL238C, VMA11, ALG5, MMT2, RPL1A, RPL7B, MRN1, RTT10, CDC60, PRM4, RRD2, NOP53, POC4, RPL33A, RDS2, RPL5, TAF14, MEI5, YPL114W, SSE1, YPL102C, PNG1, EEB1, NOG1, RPS6A,
RPS9A, RPL21B, YPL068C, YPL062W, ALD6, VPS16, YPL044C, NOP4, EGD1, YPL035C, RRP12, DSS4, YPR027C, RPL43A, YPR099C, SNT309, RPL11A, RPS23B, CTF4, RRP9, KAR3, RRP15, NOC4, ASN1, TIF3,
MRP2, MET16, JIP5, YPR177C, SEC23, RPO26, RPC82, BDH2, CDC19, RBG1, GIP4, MAK16, CYS3, RFA1, PHO11, IMD1, YAR075W, RPL32, RPL23A, HOI1, YBL073W, RPS8A, PTC3, TOD6, SAS3,
PIN4, SEC17, URA7, POL12, RPL19B, FUS3, ALK2, SCO2, OLA1, RPL4A, HMT1, RPS11B, REG2, ECM33, RPL19A, RFC5, TOK1, SRS2, GWT1, ARP4, SCP160, JEM1, PSF2, ARG2, YJL070C,
UTP18, NUP82, HCA4, YEL076C-A, YJR027W, LYS21, YBL005W-A, YBL101W-A, YBL101W-B, YJR029W, YLL044W

Microarray analysis - wt vs TF mutant (indirect evidence; Lee 2010, PMID 19940020). Strain W303. Condition: minimal B-media + 0.5 mM methionine. Genes positively regulated (45):
SEO1, MET8, SUL1, RAD59, SAM2, MXR1, MET6, MET10, STR3, MUP1, CYS4, ADE3, YHR112C, FMO1, YIL165C, NIT1, SER33, MET30, MET28, OPT1, GSH1, MET3, HIT1, MET5, MET14,
MET1, MMP1, HSU1, YCT1, SUL2, SAM1, MET17, GRX8, ADI1, MET2, ZWF1, DUG3, BDS1, YOL162W, MET22, SAM3, ATG41, MET16, CYS3, BNA3

Microarray analysis - wt vs TF mutant (indirect evidence; Hickman 2011, PMID 21900497). Strain S288c. Condition: YPD medium; mid-log phase. Genes positively regulated (63):
SEO1, KRR1, SRO9, TRM3, SYO1, TSR1, RAD59, DBP10, RMT2, SAM2, POL5, MXR1, MET6, STE2, MET10, PRP43, DBP3, MUP1, NOP7, RRP3, GAR1, GEP4, RIX1, NIT1, EFM4,
RPA34, UTP10, SAP185, MET3, MET5, MNN4, LTV1, URB1, MET14, DRS1, SAM1, PWP1, MET17, GRX8, GUA1, RRP5, FAA4, RSN1, HAS1, RPC31, AAH1, DBP2, AGA1, YOL163W, YOL162W,
BRX1, RAT1, RGS2, YOR309C, NOP58, SAM3, NEW1, RRP12, RPC40, MET16, OPT2, URA7, MTR4

Microarray analysis - wt vs TF mutant (indirect evidence; Hickman 2011, PMID 21900497). Strain S288c. Condition: YPD medium; mid-log phase. Genes negatively regulated (53):
YBR116C, GLK1, AHA1, CTA1, AKR1, SDH6, TSA2, LPP1, EMI2, HSP31, SIT1, FTR1, TMT1, ZRT1, RRT6, ARO5, YGL081W, BTN2, ARN2, ARN1, VMR1, PCL5, HXT5, FRE2, MDH1,
UGP1, MRS4, SRL3, SMF3, TIS11, RKM5, TFS1, HMX1, FRE1, HSP60, YML131W, FET3, SNZ1, NDE1, HSC82, GAD1, ENB1, ARG1, HSP10, DCS2, COT1, FRE3, FIT2, FIT3, ALD6,
ECM13, ZTA1, TDH1
